Pathway: LPS lipid A biosynthesis
Organism: Myxococcus xanthus (strain DK1622)

Class: Bacterial outer membrane biogenesis

Member: Bifunctional protein GlmU, gene glmU (MXAN_1385), UniProt Q1DCI1, EC 2.7.7.23, 2.3.1.157
  alpha-D-glucosamine 1-phosphate + acetyl-CoA = N-acetyl-alpha-D-glucosamine 1-phosphate + CoA + H(+) [RHEA:13725]
  N-acetyl-alpha-D-glucosamine 1-phosphate + UTP + H(+) = UDP-N-acetyl-alpha-D-glucosamine + diphosphate [RHEA:13509]
  Cofactors: Mg(2+)
  Location: Cytoplasm
  Function: Catalyzes the last two sequential reactions in the de novo biosynthetic pathway for UDP-N-acetylglucosamine (UDP-GlcNAc). The C-terminal domain catalyzes the transfer of acetyl group from acetyl coenzyme A to glucosamine-1-phosphate (GlcN-1-P) to produce N-acetylglucosamine-1-phosphate (GlcNAc-1-P), which is converted into UDP-GlcNAc by the transfer of uridine 5-monophosphate (from uridine 5-triphosphate), a reaction catalyzed by the N-terminal domain.
  Evidence for the pathway: by sequence model
Member: Lipid-A-disaccharide synthase, gene lpxB (MXAN_4718), UniProt Q1D393, EC 2.4.1.182
  a lipid X + a UDP-2-N,3-O-bis[(3R)-3-hydroxyacyl]-alpha-D-glucosamine = a lipid A disaccharide + UDP + H(+) [RHEA:67828]
  Evidence for the pathway: by sequence model
Member: UDP-3-O-acylglucosamine N-acyltransferase, gene lpxD (MXAN_4726), UniProt Q1D385, EC 2.3.1.191
  a UDP-3-O-[(3R)-3-hydroxyacyl]-alpha-D-glucosamine + a (3R)-hydroxyacyl-[ACP] = a UDP-2-N,3-O-bis[(3R)-3-hydroxyacyl]-alpha-D-glucosamine + holo-[ACP] + H(+) [RHEA:53836]
  Function: Catalyzes the N-acylation of UDP-3-O-acylglucosamine using 3-hydroxyacyl-ACP as the acyl donor. Is involved in the biosynthesis of lipid A, a phosphorylated glycolipid that anchors the lipopolysaccharide to the outer membrane of the cell.
  Evidence for the pathway: by sequence model
